Organism: Fragaria ananassa (Strawberry) (Fragaria chiloensis x Fragaria virginiana)

Member: Triosephosphate isomerase, chloroplastic, gene TPI, UniProt Q9M4S8, EC 5.3.1.1
  D-glyceraldehyde 3-phosphate = dihydroxyacetone phosphate [RHEA:18585]
  Location: Plastid, chloroplast

Pathway: Calvin cycle (carbohydrate biosynthesis) in Fragaria ananassa (Strawberry) (Fragaria chiloensis x Fragaria virginiana).
